Regulon: ScrR regulon
Organism: Bifidobacterium breve DSM 20213
Source: RegPrecise 3
Regulator type: Transcription factor
Size: 4 genes in 2 operons
Method: comparative genomics reconstruction; positions are relative to the first gene's start codon
Biological process: Sucrose utilization
Effector: Sucrose
Regulator family: LacI
Regulator locus tag: BIFBRE_01889, BIFBRE_01893
Regulog: ScrR - Bifidobacteriaceae

Regulated operons:
- scrP-scrT1-scrR. Sites: GCATCAAACCGGTTCGACAC at -156 (score 6.4); ATATCAAACCGGTTCGATAC at -91 (score 6.7). Genes: scrP (BIFBRE_01891): Sucrose phosphorylase (EC 2.4.1.7); scrT1 (BIFBRE_01892): Sucrose permease, MFS family; scrR (BIFBRE_01893): Sucrose operon repressor, LacI family.
- scrR. Site: CTGTCGAACAGGTTCGAGAG at -95 (score 5.9). Genes: scrR (BIFBRE_01889): Sucrose operon repressor, LacI family.
